Category: ig like
Organism: Homo sapiens
Source: Almen2009, functional category of intercellular communication
Parent category: adhesion

Members (34):
- BCAM, CADM1, CADM2, CADM3, CD22, CD33, CEACAM18, CEACAM19, CEACAM21, CEACAM3, CEACAM4, CEACAM5, CEACAM6, CEACAM7, CHL1, CLMP, DSCAM, IGSF9, IGSF9B, JAML, L1CAM, MAG, NCAM1, NCAM2, NFASC, NRCAM, SIGLEC10, SIGLEC12, SIGLEC14, SIGLEC15, SIGLEC5, SIGLEC7, SIGLEC8, SIGLEC9